Generic schematic of siderophore-mediated iron uptake and genetic regulation in Gram-negative and Gram-positive bacteria
Trihydroxamate Siderophore-Fluoroquinolone Conjugates are Selective Sideromycin Antibiotics that Target Staphylococcus aureus. Timothy A. Wencewicz, et al. Bioconjug Chem. ;24(3):473-486. PMC3633530, F1

Generic schematic of siderophore-mediated iron uptake and genetic regulation in Gram-negative and Gram-positive bacteria. Iron metabolism in bacteria is under genetic control by the ferric uptake regulator (Fur) transcription factor protein. During times of iron abundance, the Fur protein complexes Fe(II) and adopts a conformation that binds to a region of DNA known as a ‘Fur box’ which represses the expression of siderophore-related proteins, including biosynthetic enzymes. During times of iron deficiency, the apo-Fur protein dissociates from the ‘Fur box’ allowing expression of siderophore-related genes. The siderophore system is now fully functional and begins with siderophore biosynthesis and efflux to the extracellular environment. For Gram-negative bacteria, after the siderophore chelates Fe(III) to form a soluble complex it is transported into the periplasm by a high affinity outer membrane transport protein (OMT; formerly called OMR). This transport is driven by the proton motive force with energy transfer mediated by the membrane-spanning TonB-ExbB/D protein complex. The Fe(III)-loaded siderophore is then bound by a siderophore periplasmic binding protein (SPBP) and trafficked to an ATP-binding cassette transporter (ABC) that moves the siderophore-Fe(III) complex into the cytoplasm. The iron nutrient is then removed from the siderophore, typically via reduction of Fe(III) to Fe(II) by an iron reductase enzyme (Red), and is distributed to parts of the cell in need or stored in bacterioferritin. In most cases, the siderophore is then recycled for further use. Gram-positive bacteria lack the outer membrane found in Gram-negative bacteria and therefore also lack the OMTs and TonB complex. Instead, extracellular siderophore-Fe(III) complexes are recognized and transported by membrane-anchored SPBPs. The remaining steps of the siderophore pathway in Gram-positive bacteria are analogous to those described for Gramnegative bacteria. This figure was inspired by a variety of siderophore transport diagrams reported in the literature which also describe these pathways in great detail.(–)
